Impaired, urethral tube closure leads to Hypospadias, increased
Key event relationship 3173, AOP-Wiki
Upstream event: Impaired, urethral tube closure
Downstream event: Hypospadias, increased

Taxa (evidence): Vertebrates (moderate)
Life stages: During development and at adulthood (high)
Sex: Male (high)

Part of:
- Decreased, Chicken Ovalbumin Upstream Promoter Transcription Factor II (COUP-TFII) leads to Hypospadias, increased (AOP 527)

Description:
In this key event relationship we are focused on the impairment of urethral tube closure and resulting increase in hypospadias. Hypospadias is a congenital condition in which the opening of the urethra occurs on the underside of the penis rather than at the tip. During development issues arise in organ formation, with resulting impairment observed in mature individuals.

Evidence collection:
This Key Event Relationship was developed as part of an Environmental Protection Agency effort to represent putative AOPs from peer-reviewed literature which were heretofore unrepresented in the AOP-Wiki. Palermo et al. (2021) focused on identifying Adverse Outcome Pathways associated with adverse male reproductive outcomes from phthalate exposure through review of existing literature, and provided initial network analysis.
Authors of KER 3173 did a further evaluation of published peer-reviewed literature to provide additional evidence in support of the key event relationship.

Biological plausibility:
Predominantly in laboratory mammal studies, malformations from toxicant exposure or genetic damage have resulted in the observed impairment. Abnormalities in the urethra cause difficulty in passing urine, and in males difficulty in passing semen.

Empirical evidence:
Species | Duration | Dose | Impaired, urethral tube closure? | Hypospadias? | Summary | Citation
Rat (Rattus norvegicus) | 5 days | 75 mg/kg/d linuron, 500 mg/kg/d BBP, or mixture of 75 mg/kg/d linuron and 500 mg/kg/d BBP in utero | yes | yes | Sprague-Dawley rats, increased impairment of urethral tube closure and resulting hypospadias for linuron/BBP treatment. | Hotchkiss et al. (2004)
Rat (Rattus norvegicus) | 40 days | 250, 500, 700 mg/kg/d DBP, 1, 12.5, 25 mg/kg/d flutamide in utero, followed through development. | yes | yes | Sprague-Dawley rats, increased impairment of urethral tube closure and resulting hypospadias for 700 mg/kg/d DBP and 12.5, 25 mg/kg/d flutamide. | Kim et al. (2010)
Rat (Rattus norvegicus) | 8 days | 500, 750, 1000 mg/kg/d DEHP, mixture treatment with genstein to study moderation of DEHP response in utero | yes | yes | Sprague-Dawley rats, increased impairment of urethral tube closure and resulting hypospadias for all DEHP doses, with genstein lowering the number of rats affected. | Shi et al. (2024)
Mouse (Mus musculus) | 7 days | 100 mg/kg/bw/day tamoxifen in utero, gene knockout study. | yes | yes | C57BL/6 mice, Mafb mutant mice, increased impairment of urethral tube closure and resulting hypospadias for knock-out mice. | Suzuki et al. (2014)
Mouse (Mus musculus) | 4 days | 100, 200, 300 mg/kg/day finasteride in utero, gene knockout study. | yes | yes | C57BL/6 mice, Mafb mutant mice, increased impairment of urethral tube closure and resulting hypospadias for all doses. | Suzuki et al. (2015)
Rat (Rattus norvegicus) | 6 days | 100 mg/kg/day flutamide in utero. | yes | yes | Wistar rats, increased impairment of urethral tube closure and resulting hypospadias in 15.5-17.5 weeks EW (early gestation window and 17.5-19.5 weeks MW (middle gestation window). | Welsh et al. (2008)

Taxonomic applicability:
Life Stage: Problems first can be observed during development, with adverse outcome manifesting in mature individuals.
Sex: Applies to males.
Taxonomic: Most representative studies have been done in mammals (humans, lab mice, lab rats); plausible for all vertebrates with penises.

References:
Hotchkiss, A.K., Parks-Saldutti, L.G., Ostby, J.S., Lambright, C., Furr, J., Vandenbergh, J.G., and Gray, Jr., L.E. 2004. A Mixture of the ‘‘Antiandrogens’’ Linuron and Butyl Benzyl Phthalate Alters Sexual Differentiation of the Male Rat in a Cumulative Fashion. Biology of Reproduction 71: 1852–1861.
Kim, T.S., Jung, K.K., Kim, S.S., Kang, I.H., Baek, J.H., Nam, H.-S., Hong, S.-K., Lee, B.M., Hong, J.T., Oh, K.W., Kim, H.S., Han, S.Y., and Kang, T.S. 2010. Effects of in Utero Exposure to DI(n-Butyl) Phthalate on
Development of Male Reproductive Tracts in Sprague-Dawley Rats. Journal of Toxicology and
Environmental Health, Part A 73(21-22): 1544-1559.
Palermo, C.M., Foreman, J.E., Wikoff, D.S., and Lea, I. 2021. Development of a putative adverse outcome pathway network for male rat reproductive tract abnormalities with specific considerations for the androgen sensitive window of development. Current Research in Toxicology 2: 254–271.
Shi, B. He, E., Chang, K., Xu, G., Meng, Q., Xu, H., Chen, Z., Wang, X., Jia, M., Sun, W., Zhao, W., Zhao, H., Dong, L., and Cui, H. 2024. Genistein prevents the production of hypospadias induced by Di-(2-ethylhexyl) phthalate through androgen signaling and antioxidant response in rats. Journal of Hazardous Materials 466: 133537.
Suzuki, K., Numata, T., Suzuki, H., Raga, D.D., Ipulan, L.A., Yokoyama, C., Matsushita, S., Hamada, M., Nakagata, N., Nishinakamura, R., Kume, S., Takahashi, S., and Yamada, G. 2014. Sexually dimorphic expression of Mafb regulates masculinization of the embryonic urethral formation. The Proceedings of the National Academy of Sciences 111(46): 16407–16412.
Suzuki, H., Suzuki, K., and Yamada, G. 2015. Systematic analyses of murine masculinization processes
based on genital sex differentiation parameters. Development, Growth, and Differentiation 57: 639–647.
Welsh, M., Saunders, P.T.K., Fisken, M., Scott, H.M., Hutchison, G.R., Smith, L.B., and Sharpe, R.M. 2008. Identification in rats of a programming window for reproductive tract masculinization, disruption of which leads to hypospadias and cryptorchidism. The Journal of Clinical Investigation 118(4): 1479–1490.
NOTE: Italics indicate edits from John Frisch